Core Steps to the Azaphilone Family of Fungal Natural Products
Core Steps to the Azaphilone Family of Fungal Natural Products. Katherine Williams, et al. Chembiochem. 2021 Nov 3;22(21):3027-3036. PMC8596599, F5

A) Monascus pigments BGC, core genes required for azaphilone biosynthesis, as well as diversification genes are shown. B) Scheme showing proposed Monascus spp. azaphilone biosynthetic pathway.
